Sodium-coupled neutral amino acid transporter 5 (gene SLC38A5, UniProt Q8WUX1, HMDBP03339); also called Solute carrier family 38 member 5, System N transporter 2

Organism: Homo sapiens
Location: Cell membrane; Multi-pass membrane protein
General function: Amino acid transport and metabolism
Specific function: Functions as a sodium-dependent amino acid transporter which countertransport protons. Mediates the saturable, pH- sensitive, and electrogenic cotransport of several neutral amino acids including glycine, asparagine, alanine, serine, glutamine and histidine with sodium
Domains: Aa_trans (PF01490)

Pathways:
Glutaminolysis and Cancer (SMP02298)

Associated metabolites:
Sodium

References:
PMID 14702039, PMID 15489334, PMID 15772651, PMID 15498874, PMID 11243884